4-(diethylamino)benzaldehyde
Danio rerio, Comparative Toxicogenomics Database, MeSH C055506

4-(diethylamino)benzaldehyde results in decreased expression of protein:
- myf5, myl1, myod1, myog, twist1a (PMID 16316642)
- cyp26a1 (PMID 18398471)

4-(diethylamino)benzaldehyde results in decreased expression of mRNA:
- foxa3, ins (PMID 17217944)

4-(diethylamino)benzaldehyde affects the expression of mRNA:
- mbpa (PMID 16839543)

Interactions in context:
- 4-(diethylamino)benzaldehyde inhibits the reaction [R 115866 results in decreased activity of CYP26B1 protein] (PMID 17164423)
- 4-(diethylamino)benzaldehyde inhibits the reaction [R 115866 results in decreased activity of CYP26C1 protein] (PMID 17164423)
- HNF1BA mRNA inhibits the reaction [4-(diethylamino)benzaldehyde results in decreased expression of FOXA3 mRNA] (PMID 17217944)
- HNF1BA mRNA inhibits the reaction [4-(diethylamino)benzaldehyde results in decreased expression of INS mRNA] (PMID 17217944)
